# Apba1-Cask-Grin2b-Kif17-Lin7a complex
Organism: Mus musculus
Source: CORUM 5.0

Subunits:
1. Apba1
2. Cask
3. Grin2b
4. Kif17
5. Lin7a